A lipid-related gene of Danio rerio (LIPID MAPS Proteome Database).

Similarity: Belongs to the annexin family.
Similarity: Contains 4 annexin repeats.
Similarity: Contains annexin repeats.
GO function: calcium-dependent phospholipid binding (IEA); calcium ion binding (IEA); phospholipase inhibitor activity (IEA)
Domains: Annexin; Annexin repeat, conserved site; Annexin, type II; Annexin_repeat

Name of this entry: anxa2a, annexin A2a (Danio rerio).